tenuazonic acid biosynthetic gene cluster (FunBGCs FBGC00254)

Organism: Cordyceps militaris CM01
Core enzymes: NRPS-PKS

Genes, in cluster order
- CmTAS1 (CCM_02437; XP_006667652.1; 1582 aa, +): nonribosomal peptide synthetase-polyketide synthase CmTAS1

References: PMID 36692171, doi:10.1021/acschembio.2c00830